HPSE2
Type: protein
Organism: Homo sapiens
Identifier: Q8WWQ2
Protein name: Inactive heparanase-2

Curated causal relations that act on it:
- BTF3 (Transcription factor BTF3) increases the expression of HPSE2 by transcriptional regulation (indirect).
  Evidence (PMID 17312387; Homo sapiens): BTF3 silencing resulted in down-regulation of several cancer-associated genes, including EPHB2, ABL2, HPSE2 and ATM, and up-regulation of KRAG, RRAS2, NFkappa-B, MRVI1, MADCAM1 and others.